A human signalling or metabolic network element (an asterisk marks a variant)

## Definition
NNK -- (CYP2A6,CYP2A13) -> C19566 -> C19568 -> C20302 == DNA

## Steps
(1) NNK (4-(N-Nitrosomethylamino)-1-(3-pyridyl)-1-butanone) is converted or moved to C19566 (4-Hydroxy-4-(methylnitrosoamino)-1-(3-pyridinyl)-1-butanone) by (CYP2A6,CYP2A13).
(2) C19566 leads to C19568 (N-Nitrosomethanamine).
(3) C19568 leads to C20302 (Methyldiazonium ion).
(4) C20302 forms a complex with DNA.

## Perturbants
* C16453 (NNK)  4-(N-Nitrosomethylamino)-1-(3-pyridyl)-1-butanone

## Metabolites
* 4-Hydroxy-4-(methylnitrosoamino)-1-(3-pyridinyl)-1-butanone (C19566)
* N-Nitrosomethanamine (C19568)
* Methyldiazonium ion (C20302)
* DNA (C00039)

## Genes
* CYP2A6; cytochrome P450 family 2 subfamily A member 6 (GeneID 1548)
* CYP2A13; cytochrome P450 family 2 subfamily A member 13 (GeneID 1553)

This network is NNK to DNA adducts.
KEGG network element N01380, Homo sapiens
Type: Env factor

## Network maps
* DNA adduct formation (cancer) (nt06250)

## Pathways
* Chemical carcinogenesis - DNA adducts (hsa05204)

## Diseases
* Non-small cell lung cancer (H00014)
* Small cell lung cancer (H00013)

## References
* Chiang HC et al. Metabolic effects of CYP2A6 and CYP2A13 on 4-(methylnitrosamino)-1-(3-pyridyl)-1-butanone (NNK)-induced gene mutation--a mammalian cell-based mutagenesis approach. Toxicol Appl Pharmacol 253:145-52 (2011) doi:10.1016/j.taap.2011.03.022
* Maertens LA et al. Formation and distribution of NNK metabolites in an isolated perfused rat lung. Drug Metab Dispos 38:752-60 (2010) doi:10.1124/dmd.109.031492
